rubimaillin
Mus musculus, Comparative Toxicogenomics Database, MeSH C046245

Rubimaillin results in increased phosphorylation of protein:
- H2ax (PMID 35007525)

Effects on cell and tissue processes:
- rubimaillin affects reactive oxygen species metabolic process, in Hepatocytes, Cell Line, Tumor (PMID 35007525)
